ent-cassa-12,15-diene 11-hydroxylase
Rhea reaction RHEA:31967

Enzyme classification: EC 1.14.14.112, ent-cassa-12,15-diene 11-hydroxylase
Equation: ent-cassa-12,15-diene + reduced [NADPH--hemoprotein reductase] + O2 = ent-11beta-hydroxycassa-12,15-diene + oxidized [NADPH--hemoprotein reductase] + H2O + H(+)
Left side:
- ent-cassa-12,15-diene: CHEBI:50060; formula C20H32, charge 0; SMILES C=CC1=CC[C@@H]2[C@H](CC[C@@H]3C(C)(C)CCC[C@@]23C)[C@@H]1C
- reduced [NADPH--hemoprotein reductase]: GENERIC:11964; reactive part FMNH2 (CHEBI:57618)
- O2 [dioxygen]: CHEBI:15379; formula O2, charge 0; SMILES O=O
Right side:
- ent-11beta-hydroxycassa-12,15-diene [11α-hydroxy-ent-cassa-12,15-diene]: CHEBI:63662; formula C20H32O, charge 0; SMILES C=CC1=C[C@@H](O)[C@@H]2[C@H](CC[C@@H]3C(C)(C)CCC[C@@]23C)[C@@H]1C
- oxidized [NADPH--hemoprotein reductase]: GENERIC:11965; reactive part FMN (CHEBI:58210)
- H2O [water]: CHEBI:15377; formula H2O, charge 0; SMILES O
- H(+) [hydron]: CHEBI:15378; formula H, charge 1; SMILES [H+]
Reaction SMILES (left to right): [H][C@@]12CC=C(C=C)[C@@H](C)[C@@]1([H])CC[C@]1([H])C(C)(C)CCC[C@@]21C.CC1=C(C)C=C2C(=C1)NC1=C(NC(=O)NC1=O)N2C[C@H](O)[C@H](O)[C@H](O)COP(=O)([O-])[O-].O=O>>[H][C@@]12[C@H](O)C=C(C=C)[C@@H](C)[C@@]1([H])CC[C@]1([H])C(C)(C)CCC[C@@]21C.CC1=C(C)C=C2C(=C1)/N=C1/C(=O)[N-]C(=O)N=C1N2C[C@H](O)[C@H](O)[C@H](O)COP(=O)([O-])[O-].[H]O[H].[H+]
Status: approved, chemically balanced.
Gene Ontology function: GO:0036202 ent-cassa-12,15-diene 11-hydroxylase activity
Cross-references: MetaCyc RXN-12884; KEGG R09866

Enzymes curated in Swiss-Prot (2 proteins, 1 organisms):
- Oryza sativa subsp. japonica (Rice): CYP76M7, Ent-cassadiene C11-alpha-hydroxylase 1 (Q69X58; experimental; PMID:19825834, PMID:21985968, PMID:22215681); CYP76M8, Oryzalexin D synthase (Q6YTF1; experimental; PMID:21985968, PMID:22215681)

Literature: PMID:19825834, PMID:22215681, PMID:21985968
